(E)-hexyltyrazolone = (Z)-hexyltyrazolone
Rhea reaction RHEA:88983

Left side:
- (E)-hexyltyrazolone: CHEBI:747666; formula C16H19NO3, charge 0
Right side:
- (Z)-hexyltyrazolone: CHEBI:747667; formula C16H19NO3, charge 0
Status: approved, chemically balanced.
Comment: This reaction can occur spontaneously.
Specific form of: an (E)-alkyltyrazolone = an (Z)-alkyltyrazolone (RHEA:88375)

Literature: PMID:34099916
